# Adenosine kinase
Class: enzyme
Family: Adenosine turnover
Genes: human ADK; mouse Adk; rat Adk

Ligands:
- A134974 (inhibitor, inhibition, selective; pIC50 10.2; human; PMID 11160637)
- ABT702 (inhibitor, inhibition, selective; pIC50 8.8; human; PMID 11082453)